5-amino-1-(5-phospho-beta-D-ribosyl)imidazole-4-carboxamide + diphosphate = 5-amino-4-imidazolecarboxyamide + 5-phospho-alpha-D-ribose 1-diphosphate
Rhea reaction RHEA:31135

Left side:
- 5-amino-1-(5-phospho-beta-D-ribosyl)imidazole-4-carboxamide [5-amino-1-(5-phospho-D-ribosyl)imidazole-4-carboxamide(2−)]: CHEBI:58475; formula C9H13N4O8P, charge -2; SMILES NC(=O)c1ncn([C@@H]2O[C@H](COP(=O)([O-])[O-])[C@@H](O)[C@H]2O)c1N
- diphosphate [diphosphate(3−)]: CHEBI:33019; formula HO7P2, charge -3; SMILES O=P([O-])([O-])OP(=O)([O-])O
Right side:
- 5-amino-4-imidazolecarboxyamide [5-aminoimidazole-4-carboxamide]: CHEBI:2030; formula C4H6N4O, charge 0; SMILES NC(=O)c1nc[nH]c1N
- 5-phospho-alpha-D-ribose 1-diphosphate [5-O-phosphonato-α-D-ribofuranosyl diphosphate(5−)]: CHEBI:58017; formula C5H8O14P3, charge -5; SMILES O=P([O-])([O-])OC[C@H]1O[C@H](OP(=O)([O-])OP(=O)([O-])[O-])[C@H](O)[C@@H]1O
Reaction SMILES (left to right): [H][C@]1(COP(=O)([O-])[O-])O[C@@]([H])(N2C=NC(C(N)=O)=C2N)[C@H](O)[C@@H]1O.O=P([O-])([O-])OP(=O)([O-])O>>NC(=O)C1=C(N)NC=N1.O=P([O-])([O-])OC[C@H]1O[C@H](OP(=O)([O-])OP(=O)([O-])[O-])[C@H](O)[C@@H]1O
Status: approved, chemically balanced.
Cross-references: KEGG R04378
